Pathway: phospholipid metabolism
Organism: Staphylococcus aureus (strain bovine RF122 / ET3-1)

Class: Lipid metabolism

Member: Phosphate acyltransferase, gene plsX (SAB1093), UniProt Q2YXI7, EC 2.3.1.274
  a fatty acyl-[ACP] + phosphate = an acyl phosphate + holo-[ACP] [RHEA:42292]
  Location: Cytoplasm
  Evidence for the pathway: by sequence model
Member: Glycerol-3-phosphate acyltransferase, gene plsY (SAB1210c), UniProt Q2YXW4, EC 2.3.1.275
  an acyl phosphate + sn-glycerol 3-phosphate = a 1-acyl-sn-glycero-3-phosphate + phosphate [RHEA:34075]
  Location: Cell membrane; Multi-pass membrane protein
  Evidence for the pathway: by sequence model
